MNXR170264: reaction in the MetaNetX namespace

Reaction: CDP-choline (MNXM1103046) + 1-octadecanoyl-2-(5Z,8Z,11Z,14Z-eicosatetraenoyl)-sn-glycerol (MNXM49525) = CMP (MNXM1103302) + H(+) (MNXM1) + 1-octadecanoyl-2-(5Z,8Z,11Z,14Z-eicosatetraenoyl)-sn-glycero-3-phosphocholine (MNXM739502)
Mass and charge balanced.
Compounds:
- CDP-choline (MNXM1103046; chebi:58779), C14H25N4O11P2, charge -1, SMILES C[N+](C)(C)CCOP(=O)([O-])OP(=O)([O-])OC[C@H]1O[C@@H](N2C=CC(N)=NC2=O)[C@H](O)[C@@H]1O
- 1-octadecanoyl-2-(5Z,8Z,11Z,14Z-eicosatetraenoyl)-sn-glycerol (MNXM49525; chebi:75728), C41H72O5, charge 0, SMILES CCCCC/C=C\C/C=C\C/C=C\C/C=C\CCCC(=O)O[C@@H](CO)COC(=O)CCCCCCCCCCCCCCCCC
- CMP (MNXM1103302; chebi:60377), C9H12N3O8P, charge -2, SMILES NC1=NC(=O)N([C@@H]2O[C@H](COP(=O)([O-])[O-])[C@@H](O)[C@H]2O)C=C1
- H(+) (MNXM1; mnx:PROTON), H, charge 1, SMILES [H+]
- 1-octadecanoyl-2-(5Z,8Z,11Z,14Z-eicosatetraenoyl)-sn-glycero-3-phosphocholine (MNXM739502; chebi:74965), C46H84NO8P, charge 0, SMILES CCCCC/C=C\C/C=C\C/C=C\C/C=C\CCCC(=O)O[C@H](COC(=O)CCCCCCCCCCCCCCCCC)COP(=O)([O-])OCC[N+](C)(C)C

The same reaction in each source database:
- Rhea 54344: 1-octadecanoyl-2-(5Z,8Z,11Z,14Z-eicosatetraenoyl)-sn-glycerol + CDP-choline = 1-octadecanoyl-2-(5Z,8Z,11Z,14Z-eicosatetraenoyl)-sn-glycero-3-phosphocholine + CMP + H(+)
